Relations of Homo sapiens GNPTG in Comparative Toxicogenomics Database, through Pathway Commons
Pathway Commons computed the links between genes from records about chemicals. Many just mean that two genes share a chemical or a treatment in the cited papers.

GNPTG is affected by 2-methylcholine [PMID 21179406]; CGP 52608 [PMID 28238834]; Zinc deficiency [PMID 19071009]; benzo[a]pyrene [PMID 30157460]; bisphenol A [PMID 25047013, 33221593]; cadmium atom [PMID 24376830]; cisplatin [PMID 27392435]; copper(II) sulfate [PMID 19549813]; cyclosporin A [PMID 27989131]; lead(0) [PMID 28903495]; ozone [PMID 35430440]; paracetamol [PMID 22230336, 33387578]; sunitinib [PMID 31533062]; tunicamycin [PMID 29453283]; valproic acid [PMID 21427059, 29154799].
GNPTG is in a complex with RORA.